RAGE pathway activation and function in chronic kidney disease and COVID-19
RAGE pathway activation and function in chronic kidney disease and COVID-19. Colleen S. Curran, et al. Front Med (Lausanne). 2022;9:970423. PMC9395689, F5

RAGE signaling in epithelial cells. (1) AGE activation of RAGE in kidney epithelial cells increases reactive oxygen species (ROS), induces the activation of NF-κB, and promotes the release of HMGB1. ROS in association with NF-κB-induced cytokines and increased RAGE expression promote inflammation. (2) Metformin, in addition to being a hypoglycemic agent, prevents RAGE signaling by inhibiting the formation of α-dicarbonyl AGE and activating AMP-activated protein kinase (AMPK)-α, which increases the production of NAD and the antioxidant, thioredoxin. NAD promotes the activity of sirtuin-1 (SIRT1) and deacetylates/inactivates the NF-κB subunit p65. (3) RAGE and the Ang II type I receptor (AT1R) activate MAPK (e.g., ERK/p38 MAPK) and SMAD2/3, which promote the production of TGF-β1, type I collagen, and α-smooth muscle actin (SMA). (4) TGF-β1 induces SMAD2/3 and their downstream responses in a DIAPH1-dependent manner. (5) DIAPH1 is directly activated by the cytoplasmic tail of RAGE. RAGE-induced DIAPH1 functions in kidney epithelial cells are not fully known. (6) Type I collagen deposition promotes fibrosis. (7) HMGB1 promotes the production of TGF-β1 and α-SMA in a RAGE dependent manner. Increased production of α-SMA promotes epithelial mesenchymal transition (EMT).

Automatic matches of the figure's words to Homo sapiens gene names (unchecked): SIRT1, HMGB1, DIAPH1, SMAD2, SMAD3
Automatic matches of the figure's words to Mus musculus gene names (unchecked): nd, Sirt1, Hmgb1, Diaph1, Smad2, Smad3
